SH2D7 (Homo sapiens): relations recorded in Comparative Toxicogenomics Database

SH2D7 is affected by Aflatoxin B2 alpha [PMID 30157460]; N(alpha)-methyl-L-tryptophan [PMID 31054353]; S-(1,2-dichlorovinyl)-L-cysteine [PMID 35811015]; benzo[a]pyrene [PMID 27901495]; benzo[e]pyrene [PMID 30157460]; bisphenol A [PMID 31601247]; fulvestrant [PMID 31601247]; lipopolysaccharide [PMID 35811015]; methapyrilene [PMID 30157460].